Candidate Mus musculus genes, from OCR of the figure and alias matching: Spt, Spl, Des

Caption: Schematic representation of the sphingolipid pathways in fungi. Blue arrows indicate reversible reactions. Orange arrows indicate irreversible reaction. Squares represent fungal enzymes that have no homologs in mammalian cells. Circles represent fungal enzymes that are significantly different than human homologs. DHS, dihydrosphingosine; PHS, phytosphingosine; DHS-1-P, dihydrosphingosine-1-phosphate; PHS-1-P, phytosphingosine-1-phosphate; DHC, dihydroceramide; PHC, phytoceramide; Cer, ceramide; C9-Me, C9-methyl; GlcCer, glucosylceramide; IPC, Inositol phosphoryl ceramide; MIPC, mannosyl inositol phosphoryl ceramide; MIP2C, mannosyl diinositol phosphoryl ceramide; M2IPC, dimannosyl inositol phosphoryl ceramide; Ethanolamine-P; ethanolamine-phosphate; SPT, serine palmitoyl transferase; Lcb, long chain base kinases; K-Dhs-R, keto-dihydrosphingosine reductase; Sur2, sphingolipid hydroxylase; CerS, ceramide synthase; Des, sphingolipid desaturase; Sld8, sphingolipid desaturase 8; Smt1, sphingolipid methyl transferase; Gcs1, glucosylceramide synthase 1; Ipc1, inositol phosphoryl ceramide synthase 1, SPL, sphingolipid lyase.
Paper: Antifungal Drug Development: Targeting the Fungal Sphingolipid Pathway. Kyle McEvoy, et al. J Fungi (Basel). 2020 Sep;6(3):142. PMC7559796, F1
Pathway figure: Sphingolipid pathways in fungi
